Organism: Clostridium kluyveri (strain NBRC 12016)

Member: Pyridoxal 5'-phosphate synthase subunit PdxT, gene pdxT (CKR_2129), UniProt B9E3V5, EC 4.3.3.6, 3.5.1.2
  aldehydo-D-ribose 5-phosphate + D-glyceraldehyde 3-phosphate + L-glutamine = pyridoxal 5'-phosphate + L-glutamate + phosphate + 3 H2O + H(+) [RHEA:31507]
  L-glutamine + H2O = L-glutamate + NH4(+) [RHEA:15889]
  Evidence for the pathway: by sequence model

Pathway: pyridoxal 5'-phosphate biosynthesis (cofactor biosynthesis) in Clostridium kluyveri (strain NBRC 12016).
